# succinate dehydrogenase flavoprotein subunit
KEGG ortholog K00244
Symbol: frdA
EC: 1.3.5.1

[Reactions catalysed]
Quinone + Succinate <=> Hydroquinone + Fumarate (R02164)

[Pathways]
Citrate cycle (TCA cycle) (map00020)
Oxidative phosphorylation (map00190)
Pyruvate metabolism (map00620)
Butanoate metabolism (map00650)
Carbon fixation pathways in prokaryotes (map00720)
Metabolic pathways (map01100)
Biosynthesis of secondary metabolites (map01110)
Microbial metabolism in diverse environments (map01120)
Carbon metabolism (map01200)
Two-component system (map02020)

[Modules]
Citrate cycle (TCA cycle, Krebs cycle) (M00009)
Citrate cycle, second carbon oxidation, 2-oxoglutarate => oxaloacetate (M00011)
Fumarate reductase, prokaryotes (M00150)
Methylcitrate cycle (M00982)

[Functional classification]
Enzymes > 1. Oxidoreductases > 1.3  Acting on the CH-CH group of donors > 1.3.5  With a quinone or related compound as acceptor > 1.3.5.1  succinate dehydrogenase

[Genes in model organisms]
Escherichia coli K-12 MG1655: frdA
Mycobacterium tuberculosis H37Rv: frdA

[Cross-references]
COG: COG1053
GO: 0000104

[References]
Iverson TM et al. Structure of the Escherichia coli fumarate reductase respiratory complex. Science 284:1961-6 (1999) doi:10.1126/science.284.5422.1961
